Heavner2012 - Metabolic Network of S.cerevisiae (BioModels MODEL1209060000): Reactions with no subsystem (part 4 of 6)
Organism: Saccharomyces cerevisiae
1041 reactions and 693 genes.

546. carnitine O-aceyltransferase
   (R)-carnitine + acetyl-CoA <-> CoA + O-acetylcarnitine  (mitochondrion)
   Genes: CAT2

547. citrate synthase
   acetyl-CoA + H2O + oxaloacetate(2-) <-> citrate(3-) + CoA + H+  (mitochondrion)
   Genes: CIT1 or CIT3

548. citrate to cis-aconitate(3-)
   citrate(3-) <-> cis-aconitate(3-) + H2O  (mitochondrion)
   Genes: ACO2 or ACO1

549. cis-aconitate(3-) to isocitrate
   cis-aconitate(3-) + H2O <-> isocitrate(3-)  (mitochondrion)
   Genes: ACO2 or ACO1

550. spontaneous cis-aconitate(3-) to trans-aconitate
   cis-aconitate(3-) <-> trans-aconitate(3-)  (mitochondrion)
   Evidence: PMID 11329290

551. serine-pyruvate transaminase
   hydroxypyruvate + L-alanine <-> L-serine + pyruvate  (mitochondrion)
   Genes: AGX1

552. phosphatidylserine synthase
   CDP-diacylglycerol + L-serine <-> CMP + 2 H+ + phosphatidyl-L-serine  (mitochondrion)
   Genes: CHO1

553. phosphatidylserine decarboxylase
   phosphatidyl-L-serine <-> CO2 + phosphatidylethanolamine  (mitochondrion)
   Genes: PSD1

554. phosphatidylethanolamine methyltransferase
   phosphatidylethanolamine + S-adenosyl-L-methionine <-> H+ + phosphatidyl-N-methylethanolamine + S-adenosyl-L-homocysteine  (mitochondrion)
   Genes: OPI3

555. phospholipid methyltransferase
   phosphatidyl-N-methylethanolamine + S-adenosyl-L-methionine <-> H+ + phosphatidyl-N,N-dimethylethanolamine + S-adenosyl-L-homocysteine  (mitochondrion)
   Genes: OPI3

556. phospholipid methyltransferase
   phosphatidyl-N,N-dimethylethanolamine + S-adenosyl-L-methionine <-> phosphatidylcholine + S-adenosyl-L-homocysteine  (mitochondrion)
   Genes: OPI3

557. lysophosphatidylcholine acyltransferase
   1-acylglycerophosphocholine + fatty acid <-> H2O + phosphatidylcholine  (mitochondrion)
   Genes: TAZ1

558. 2-hexaprenyl-6-methoxy-1,4-benzoquinone methyltransferase
   2-hexaprenyl-6-methoxy-1,4-benzoquinone + S-adenosyl-L-methionine <-> 2-hexaprenyl-6-methoxy-3-methyl-1,4-benzoquinone + H+ + S-adenosyl-L-homocysteine  (mitochondrion)
   Genes: COQ4 and COQ8 and COQ6 and COQ9 and COQ5 and COQ3 and CAT5

559. quinone oxidoreductase
   2-hexaprenyl-6-methoxy-3-methyl-1,4-benzoquinone + H+ + NADH + oxygen <-> 2-hexaprenyl-5-hydroxy-6-methoxy-3-methyl-1,4-benzoquinone + H2O + NAD  (mitochondrion)
   Genes: COQ4 and COQ8 and COQ6 and COQ9 and COQ5 and COQ3 and CAT5

560. hexaprenyldihydroxybenzoate methyltransferase
   2-hexaprenyl-5-hydroxy-6-methoxy-3-methyl-1,4-benzoquinone + H+ + S-adenosyl-L-methionine <-> S-adenosyl-L-homocysteine + ubiquinol-6  (mitochondrion)
   Genes: COQ4 and COQ8 and COQ6 and COQ9 and COQ5 and COQ3 and CAT5

561. S-adenosyl-L-methionine:3-hexaprenyl-4,5-dihydroxylate O-methyltransferase
   3-hexaprenyl-4,5-dihydroxybenzoic acid + S-adenosyl-L-methionine <-> 3-hexaprenyl-4-hydroxy-5-methoxybenzoic acid + H+ + S-adenosyl-L-homocysteine  (mitochondrion)
   Genes: COQ4 and COQ8 and COQ6 and COQ9 and COQ5 and COQ3 and CAT5

562. 3-hexaprenyl-4-hydroxy-5-methoxybenzoate decarboxylase
   3-hexaprenyl-4-hydroxy-5-methoxybenzoic acid + H+ <-> 2-hexaprenyl-6-methoxyphenol + CO2  (mitochondrion)
   Evidence: PMID 15792955

563. 2-hexaprenyl-6-methoxyphenol monooxygenase
   2-hexaprenyl-6-methoxyphenol + oxygen <-> 2-hexaprenyl-6-methoxy-1,4-benzoquinone + H2O  (mitochondrion)
   Genes: COQ4 and COQ8 and COQ6 and COQ9 and COQ5 and COQ3 and CAT5

564. succinate dehydrogenase (ubiquinone-6)
   succinate + ubiquinone-6 <-> fumarate + ubiquinol-6  (mitochondrion)
   Genes: (SDH4 and SDH9 and SDH3 and SDH2) or (SDH4 and SDH3 and SDH1 and SDH2)

565. fumarase
   fumarate + H2O <-> (S)-malate  (mitochondrion)
   Genes: FUM1

566. malate dehydrogenase
   (S)-malate + NAD <-> H+ + NADH + oxaloacetate(2-)  (mitochondrion)
   Genes: MDH1

567. 2-methylcitrate synthase
   H2O + oxaloacetate(2-) + propionyl-CoA <-> 2-methylcitrate(3-) + CoA + H+  (mitochondrion)
   Genes: CIT3

568. aconitase
   2-methylcitrate(3-) <-> (2S,3R)-3-hydroxybutane-1,2,3-tricarboxylic acid  (mitochondrion)
   Genes: PDH1

569. tyrosine transaminase
   3-(4-hydroxyphenyl)pyruvate + L-glutamate <-> 2-oxoglutarate + L-tyrosine  (mitochondrion)
   Genes: AAT1

570. valine transaminase, mitochondiral
   2-oxoglutarate + L-valine <-> 3-methyl-2-oxobutanoate + L-glutamate  (mitochondrion)
   Genes: BAT1

571. ornithine transacetylase
   L-glutamate + N(2)-acetyl-L-ornithine <-> N-acetyl-L-glutamate(2-) + ornithine  (mitochondrion)
   Genes: ARG7

572. tyrosyl-tRNA synthetase
   ATP + L-tyrosine + tRNA(Tyr), mitchondrial <-> AMP + diphosphate + Tyr-tRNA(Tyr)  (mitochondrion)
   Genes: MSY1

573. L-hydroxyproline dehydrogenase (NADP)
   NADP(+) + trans-4-hydroxy-L-proline <-> 1-pyrroline-3-hydroxy-5-carboxylic acid + 2 H+ + NADPH  (mitochondrion)
   Genes: PUT2

574. L-1-pyrroline-3-hydroxy-5-carboxylate dehydrogenase
   1-pyrroline-3-hydroxy-5-carboxylic acid + 2 H2O + NAD <-> erythro-4-hydroxy-L-glutamic acid + H+ + NADH  (mitochondrion)
   Genes: PUT2

575. L-4-hydroxyglutamate semialdehyde dehydrogenase
   H2O + L-4-hydroxyglutamic semialdehyde + NAD <-> erythro-4-hydroxy-L-glutamic acid + 2 H+ + NADH  (mitochondrion)
   Genes: PUT2

576. L-hydroxyproline dehydrogenase (NAD)
   NAD + trans-4-hydroxy-L-proline <-> 1-pyrroline-3-hydroxy-5-carboxylic acid + 2 H+ + NADH  (mitochondrion)
   Genes: PUT2

577. NAD kinase
   ATP + NAD <-> ADP + H+ + NADP(+)  (mitochondrion)
   Genes: POS5

578. thioredoxin reductase (NADPH)
   H+ + NADPH + YLR043C disulphide <-> NADP(+) + TRX1  (mitochondrion)
   Genes: (TRX3 and TRR2) or (TRX3 and GLR1)

579. hydrogen peroxide reductase (thioredoxin)
   hydrogen peroxide + TRX1 <-> 2 H2O + YLR043C disulphide  (mitochondrion)
   Genes: PRX1 and TRX3

580. aldehyde dehydrogenase (acetylaldehyde, NAD)
   acetaldehyde + H2O + NAD <-> acetate + 2 H+ + NADH  (mitochondrion)
   Genes: ALD4

581. 3',5'-cyclic-nucleotide phosphodiesterase
   3',5'-cyclic dAMP + H2O <-> dAMP + H+  (cytoplasm)
   Genes: PDE2

582. 3',5'-cyclic-nucleotide phosphodiesterase
   3',5'-cyclic CMP + H2O <-> CMP + H+  (cytoplasm)
   Genes: PDE2

583. 3-hexaprenyl-4,5-dihydroxybenzoate hydroxylase
   3-hexaprenyl-4-hydroxybenzoic acid + 0.5 oxygen <-> 3-hexaprenyl-4,5-dihydroxybenzoic acid  (cytoplasm)
   Evidence: PMID 15792955

584. 3-hydroxyacyl-CoA dehydrogenase (3-oxodecanoyl-CoA)
   3-oxodecanoyl-CoA + H+ + NADH <-> (S)-3-hydroxydecanoyl-CoA + NAD  (peroxisome)
   Genes: FOX2

585. 3-hydroxyacyl-CoA dehydratase (3-hydroxydecanoyl-CoA)
   (S)-3-hydroxydecanoyl-CoA <-> H2O + trans-dec-2-enoyl-CoA  (peroxisome)
   Genes: FOX2

586. acyl-CoA oxidase (decanoyl-CoA)
   decanoyl-CoA + oxygen <-> hydrogen peroxide + trans-dec-2-enoyl-CoA  (peroxisome)
   Genes: POX1

587. 3-hydroxyacyl-CoA dehydrogenase (3-oxodecanoyl-CoA)
   3-oxolauroyl-CoA + H+ + NADH <-> (S)-3-hydroxylauroyl-CoA + NAD  (peroxisome)
   Genes: FOX2

588. 3-hydroxyacyl-CoA dehydratase (3-hydroxydodecanoyl-CoA)
   (S)-3-hydroxylauroyl-CoA <-> H2O + trans-dodec-2-enoyl-CoA  (peroxisome)
   Genes: FOX2

589. acyl-CoA oxidase (dodecanoyl-CoA)
   lauroyl-CoA + oxygen <-> hydrogen peroxide + trans-dodec-2-enoyl-CoA  (peroxisome)
   Genes: POX1

590. 3-hydroxyacyl-CoA dehydrogenase (3-oxohexadecanoyl-CoA)
   3-oxopalmitoyl-CoA + H+ + NADH <-> (S)-3-hydroxypalmitoyl-CoA + NAD  (peroxisome)
   Genes: FOX2

591. 3-hydroxyacyl-CoA dehydratase (3-hydroxyhexadecanoyl-CoA)
   (S)-3-hydroxypalmitoyl-CoA <-> H2O + hexadec-2-enoyl-CoA  (peroxisome)
   Genes: FOX2

592. acyl-CoA oxidase (hexadecanoyl-CoA)
   oxygen + palmitoyl-CoA <-> hexadec-2-enoyl-CoA + hydrogen peroxide  (peroxisome)
   Genes: POX1

593. fatty acid oxidation
   7 CoA + 7 H2O + hexadec-2-enoyl-CoA + 7 NAD + NADPH + 7 oxygen <-> 8 acetyl-CoA + 6 H+ + 7 hydrogen peroxide + 7 NADH + NADP(+)  (peroxisome)
   Genes: (POX1 and POT1 and FOX2 and ECI1 and SPS19) or (POX1 and POT1 and FOX2 and ECI1 and SPS19 and DCI1) or (POX1 and POT1 and FOX2 and SPS19 and DCI1)

594. acetyl-CoA acyltransferase (hexadecanoyl-CoA)
   3-oxooctadecanoyl-CoA + CoA <-> acetyl-CoA + palmitoyl-CoA  (peroxisome)
   Genes: POT1

595. acetyl-CoA acyltransferase (tetracosanoyl-CoA)
   3-oxohexacosanoyl-CoA + CoA <-> acetyl-CoA + tetracosanoyl-CoA  (peroxisome)
   Genes: POT1

596. acetyl-CoA acyltransferase (tetradecanoyl-CoA)
   3-oxopalmitoyl-CoA + CoA <-> acetyl-CoA + myristoyl-CoA  (peroxisome)
   Genes: POT1

597. acetyl-CoA C-acetyltransferase (dodecanoyl)
   3-oxotetradecanoyl-CoA + CoA <-> acetyl-CoA + lauroyl-CoA  (peroxisome)
   Genes: POT1

598. acetyl-CoA C-acetyltransferase (octanoyl-CoA)
   3-oxodecanoyl-CoA + CoA <-> acetyl-CoA + octanoyl-CoA  (peroxisome)
   Genes: POT1

599. acetyl-CoA C-acyltransferase (decanoyl-CoA)
   3-oxolauroyl-CoA + CoA <-> acetyl-CoA + decanoyl-CoA  (peroxisome)
   Genes: POT1

600. carnitine O-acetyltransferase
   (R)-carnitine + acetyl-CoA <-> CoA + O-acetylcarnitine  (peroxisome)
   Genes: CAT2

601. citrate synthase, peroxisomal
   acetyl-CoA + H2O + oxaloacetate(2-) <-> citrate(3-) + CoA + H+  (peroxisome)
   Genes: CIT2

602. fatty acid oxidation
   6 CoA + 6 H2O + 6 NAD + 5 oxygen + tetradecenoyl-CoA <-> 7 acetyl-CoA + 6 H+ + 5 hydrogen peroxide + 6 NADH  (peroxisome)
   Genes: (POX1 and POT1 and FOX2 and ECI1) or (POX1 and POT1 and FOX2 and DCI1)

603. fatty acid oxidation
   7 CoA + 7 H2O + hexadec-2-enoyl-CoA + 7 NAD + 6 oxygen <-> 8 acetyl-CoA + 7 H+ + 6 hydrogen peroxide + 7 NADH  (peroxisome)
   Genes: (POX1 and POT1 and FOX2 and ECI1) or (POX1 and POT1 and FOX2 and DCI1)

604. fatty acid oxidation
   8 CoA + 8 H2O + 8 NAD + NADPH + oleoyl-CoA + 8 oxygen <-> 9 acetyl-CoA + 7 H+ + 8 hydrogen peroxide + 8 NADH + NADP(+)  (peroxisome)
   Genes: (POX1 and POT1 and FOX2 and ECI1 and SPS19) or (POX1 and POT1 and FOX2 and ECI1 and SPS19 and DCI1) or (POX1 and POT1 and FOX2 and SPS19 and DCI1)

605. fatty acid oxidation
   8 CoA + 8 H2O + 8 NAD + oleoyl-CoA + 7 oxygen <-> 9 acetyl-CoA + 8 H+ + 7 hydrogen peroxide + 8 NADH  (peroxisome)
   Genes: (POX1 and POT1 and FOX2 and ECI1) or (POX1 and POT1 and FOX2 and DCI1)

606. fatty acid oxidation
   8 CoA + 8 H2O + 8 NAD + 2 NADPH + octadec-9-ynoyl-CoA + 8 oxygen <-> 9 acetyl-CoA + 6 H+ + 8 hydrogen peroxide + 8 NADH + 2 NADP(+)  (peroxisome)
   Genes: (POX1 and POT1 and FOX2 and ECI1 and SPS19) or (POX1 and POT1 and FOX2 and ECI1 and SPS19 and DCI1) or (POX1 and POT1 and FOX2 and SPS19 and DCI1)

607. fatty acid oxidation
   8 CoA + 8 H2O + 8 NAD + NADPH + octadec-9-ynoyl-CoA + 7 oxygen <-> 9 acetyl-CoA + 7 H+ + 7 hydrogen peroxide + 8 NADH + NADP(+)  (peroxisome)
   Genes: (POX1 and POT1 and FOX2 and ECI1 and SPS19) or (POX1 and POT1 and FOX2 and SPS19 and DCI1)

608. fatty acid oxidation
   8 CoA + 8 H2O + 8 NAD + octadec-9-ynoyl-CoA + 6 oxygen <-> 9 acetyl-CoA + 8 H+ + 6 hydrogen peroxide + 8 NADH  (peroxisome)
   Genes: (POX1 and POT1 and FOX2 and ECI1) or (POX1 and POT1 and FOX2 and DCI1)

609. fatty acid oxidation
   6 CoA + 6 H2O + 6 NAD + NADPH + 6 oxygen + tetradecenoyl-CoA <-> 7 acetyl-CoA + 5 H+ + 6 hydrogen peroxide + 6 NADH + NADP(+)  (peroxisome)
   Genes: (POX1 and POT1 and FOX2 and ECI1 and SPS19) or (POX1 and POT1 and FOX2 and ECI1 and SPS19 and DCI1) or (POX1 and POT1 and FOX2 and SPS19 and DCI1)

610. fatty acid oxidation (octanoyl-CoA)
   3 CoA + 3 H2O + 3 NAD + octanoyl-CoA + 3 oxygen <-> 4 acetyl-CoA + 3 H+ + 3 hydrogen peroxide + 3 NADH  (peroxisome)
   Genes: POX1 and POT1 and FOX2

611. fatty acid oxidation (tetradecansoyl-CoA)
   3 CoA + 3 H2O + 3 NAD + 3 oxygen + tetracosanoyl-CoA <-> 3 acetyl-CoA + 3 H+ + 3 hydrogen peroxide + 3 NADH + stearoyl-CoA  (peroxisome)
   Genes: POX1 and POT1 and FOX2

612. malate synthase
   acetyl-CoA + glyoxylate + H2O <-> (S)-malate + CoA + H+  (peroxisome)
   Genes: MLS1

613. malate dehydrogenase, peroxisomal
   (S)-malate + NAD <-> H+ + NADH + oxaloacetate(2-)  (peroxisome)
   Genes: MDH3

614. aspartate transaminase
   2-oxoglutarate + L-aspartate <-> L-glutamate + oxaloacetate(2-)  (peroxisome)
   Genes: AAT2

615. L-erythro-4-hydroxyglutamate:2-oxoglutarate aminotransferase
   2-oxoglutarate + erythro-4-hydroxy-L-glutamic acid <-> 4-hydroxy-2-oxoglutarate(2-) + L-glutamate  (peroxisome)
   Genes: AAT2

616. tyrosine transaminase
   3-(4-hydroxyphenyl)pyruvate + L-glutamate <-> 2-oxoglutarate + L-tyrosine  (peroxisome)
   Genes: AAT2

617. isocitrate dehydrogenase (NADP+), peroxisomal
   isocitrate(3-) + NADP(+) <-> 2-oxoglutarate + CO2 + NADPH  (peroxisome)
   Genes: IDP3

618. acyl-CoA oxidase (octadecanoyl-CoA)
   oxygen + stearoyl-CoA <-> hydrogen peroxide + trans-octadec-2-enoyl-CoA  (peroxisome)
   Genes: POX1

619. 3-hydroxyacyl-CoA dehydratase (3-hydroxyoctadecanoyl-CoA)
   3-hydroxyoctadecanoyl-CoA <-> H2O + trans-octadec-2-enoyl-CoA  (peroxisome)
   Genes: FOX2

620. peroxisomal acyl-CoA thioesterase
   H2O + stearoyl-CoA <-> CoA + H+ + stearate  (peroxisome)
   Genes: TES1

621. fatty-acid--CoA ligase (decanoate)
   ATP + CoA + decanoate <-> AMP + decanoyl-CoA + diphosphate  (peroxisome)
   Genes: FAA2

622. peroxisomal acyl-CoA thioesterase
   decanoyl-CoA + H2O <-> CoA + decanoate + H+  (peroxisome)
   Genes: TES1

623. fatty-acid--CoA ligase (octanoate)
   ATP + CoA + octanoate <-> AMP + diphosphate + octanoyl-CoA  (peroxisome)
   Genes: FAA2

624. peroxisomal acyl-CoA thioesterase
   H2O + octanoyl-CoA <-> CoA + H+ + octanoate  (peroxisome)
   Genes: TES1

625. fatty-acid--CoA ligase (dodecanoate)
   ATP + CoA + laurate <-> AMP + diphosphate + lauroyl-CoA  (peroxisome)
   Genes: FAA2

626. peroxisomal acyl-CoA thioesterase
   H2O + lauroyl-CoA <-> CoA + H+ + laurate  (peroxisome)
   Genes: TES1

627. acyl-CoA oxidase (tetradecanoyl-CoA)
   myristoyl-CoA + oxygen <-> hydrogen peroxide + trans-tetradec-2-enoyl-CoA  (peroxisome)
   Genes: POX1

628. 3-hydroxyacyl-CoA dehydratase (3-hydroxytetradecanoyl-CoA)
   H2O + trans-tetradec-2-enoyl-CoA <-> (S)-3-hydroxytetradecanoyl-CoA  (peroxisome)
   Genes: FOX2

629. 3-hydroxyacyl-CoA dehydrogenase (3-oxotetradecanoyl-CoA)
   (S)-3-hydroxytetradecanoyl-CoA + NAD <-> 3-oxotetradecanoyl-CoA + H+ + NADH  (peroxisome)
   Genes: FOX2

630. fatty-acid--CoA ligase (tetradecanoate)
   ATP + CoA + myristate <-> AMP + diphosphate + myristoyl-CoA  (peroxisome)
   Genes: FAA2

631. peroxisomal acyl-CoA thioesterase
   H2O + myristoyl-CoA <-> CoA + H+ + myristate  (peroxisome)
   Genes: TES1

632. fatty-acid--CoA ligase (n-C24:0)
   ATP + CoA + lignoceric acid <-> AMP + diphosphate + tetracosanoyl-CoA  (peroxisome)
   Genes: FAT1

633. peroxisomal acyl-CoA thioesterase
   H2O + tetracosanoyl-CoA <-> CoA + H+ + lignoceric acid  (peroxisome)
   Genes: TES1

634. fatty-acid--CoA ligase (hexadecanoate)
   ATP + CoA + palmitate <-> AMP + diphosphate + palmitoyl-CoA  (peroxisome)
   Genes: FAA2

635. peroxisomal acyl-CoA thioesterase
   H2O + palmitoyl-CoA <-> CoA + H+ + palmitate  (peroxisome)
   Genes: TES1

636. fatty-acid--CoA ligase (hexadecenoate)
   ATP + CoA + palmitoleate <-> AMP + diphosphate + hexadec-2-enoyl-CoA  (peroxisome)
   Genes: FAA2

637. 3-hydroxyacyl-CoA dehydrogenase (3-oxooctadecanoyl-CoA)
   3-oxooctadecanoyl-CoA + H+ + NADH <-> 3-hydroxyoctadecanoyl-CoA + NAD  (peroxisome)
   Genes: FOX2

638. 3-isopropylmalate dehydratase
   (2R,3S)-3-isopropylmalate <-> 2-isopropylmaleic acid + H2O  (cytoplasm)
   Genes: LEU1

639. 3-isopropylmalate dehydrogenase
   (2R,3S)-3-isopropylmalate + NAD <-> (2S)-2-isopropyl-3-oxosuccinate(2-) + H+ + NADH  (cytoplasm)
   Genes: LEU2

640. 4-hydroxy-L-threonine synthase
   4-(phosphonooxy)-L-threonine + H2O <-> 4-hydroxy-L-threonine + phosphate  (cytoplasm)
   Genes: THR4

641. 4PP-IP5 depyrophosphorylation to IP6
   4-diphospho-1D-myo-inositol pentakisphosphate + H2O <-> 2 H+ + myo-inositol hexakisphosphate + phosphate  (cytoplasm)
   Genes: VIP1 or DDP1

642. 5-diphosphoinositol-1,2,3,4,6-pentakisphosphate diphosphohydrolase
   5-diphospho-1D-myo-inositol pentakisphosphate + H2O <-> 2 H+ + myo-inositol hexakisphosphate + phosphate  (cytoplasm)
   Genes: DDP1

643. 5-diphosphoinositol-1,2,3,4,6-pentakisphosphate synthase
   ATP + H+ + myo-inositol hexakisphosphate <-> 5-diphospho-1D-myo-inositol pentakisphosphate + ADP  (cytoplasm)
   Genes: KCS1

644. 5PP-IP5 pyrophosphorylation to 4,5-PP2-IP4
   5-diphospho-1D-myo-inositol pentakisphosphate + 2 H+ + phosphate <-> 4,5-bis(diphospho)-1D-myo-inositol tetrakisphosphate + H2O  (cytoplasm)
   Genes: VIP1

645. 4PP-IP5 pyrophosphorylation to 4,5-PP2-IP4
   4-diphospho-1D-myo-inositol pentakisphosphate + ATP + 2 H+ <-> 4,5-bis(diphospho)-1D-myo-inositol tetrakisphosphate + ADP + H2O  (cytoplasm)
   Genes: KCS1

646. 5PP-IP5 pyrophosphorylation to 5,6-PP2-IP4
   5-diphospho-1D-myo-inositol pentakisphosphate + 2 H+ + phosphate <-> 5,6-bis(diphospho)-1D-myo-inositol tetrakisphosphate + H2O  (cytoplasm)
   Genes: VIP1

647. 6PP-IP5 pyrophosphorylation to 5,6-PP2-IP4
   6-diphospho-1D-myo-inositol pentakisphosphate + ATP + 2 H+ <-> 5,6-bis(diphospho)-1D-myo-inositol tetrakisphosphate + ADP + H2O  (cytoplasm)
   Genes: KCS1

648. diphosphoinositol-1,3,4,6-tetrakisphosphate diphosphohydrolase
   5,6-bis(diphospho)-1D-myo-inositol tetrakisphosphate + 3 H2O <-> 6 H+ + myo-inositol 1,3,4,5,6-pentakisphosphate + 3 phosphate  (cytoplasm)
   Genes: DDP1

649. diphosphoinositol-1,3,4,6-tetrakisphosphate synthase
   ATP + 5 H+ + myo-inositol 1,3,4,5,6-pentakisphosphate + 2 phosphate <-> 5,6-bis(diphospho)-1D-myo-inositol tetrakisphosphate + ADP + 2 H2O  (cytoplasm)
   Genes: KCS1

650. 6PP-IP5 depyrophosphorylation to IP6
   6-diphospho-1D-myo-inositol pentakisphosphate + H2O <-> 2 H+ + myo-inositol hexakisphosphate + phosphate  (cytoplasm)
   Genes: VIP1 or DDP1

651. 5'-nucleotidase (CMP)
   CMP + H2O <-> cytidine + phosphate  (cytoplasm)
   Genes: SDT1

652. cytidine kinase (GTP)
   cytidine + GTP <-> CMP + GDP + H+  (cytoplasm)
   Genes: URK1

653. acetyl-CoA synthetase nuclear
   acetate + ATP + CoA <-> acetyl-CoA + AMP + diphosphate  (nucleus)
   Genes: ACS2

654. homocitrate synthase
   2-oxoglutarate + acetyl-CoA + H2O <-> CoA + H+ + homocitrate(3-)  (nucleus)
   Genes: LYS21 or LYS20

655. acid phosphatase (secreted)
   FMN + H2O <-> phosphate + riboflavin  (extracellular)
   Genes: PHO11 or PHO5

656. acyl carrier protein synthase
   CoA + H2O <-> adenosine 3',5'-bismonophosphate + 2 H+ + pantetheine 4'-phosphate  (mitochondrion)
   Genes: PPT2

657. acyl-CoA:sterol acyltransferase
   episterol + oleoyl-CoA <-> CoA + episteryl oleate  (endoplasmic reticulum)
   Genes: ARE1

658. acyl-CoA:sterol acyltransferase
   fecosterol + oleoyl-CoA <-> CoA + fecosteryl oleate  (endoplasmic reticulum)
   Genes: ARE1

659. acyl-CoA:sterol acyltransferase
   lanosterol + oleoyl-CoA <-> CoA + lanosteryl oleate  (endoplasmic reticulum)
   Genes: ARE1

660. acyl-CoA:sterol acyltransferase
   oleoyl-CoA + zymosterol <-> CoA + zymosteryl oleate  (endoplasmic reticulum)
   Genes: ARE1

661. acyl-CoA:sterol acyltransferase
   episterol + palmitoleoyl-CoA <-> CoA + episteryl palmitoleate  (endoplasmic reticulum)
   Genes: ARE1

662. acyl-CoA:sterol acyltransferase
   fecosterol + palmitoleoyl-CoA <-> CoA + fecosteryl palmitoleate  (endoplasmic reticulum)
   Genes: ARE1

663. acyl-CoA:sterol acyltransferase
   lanosterol + palmitoleoyl-CoA <-> CoA + lanosteryl palmitoleate  (endoplasmic reticulum)
   Genes: ARE1

664. acyl-CoA:sterol acyltransferase
   palmitoleoyl-CoA + zymosterol <-> CoA + zymosteryl palmitoleate  (endoplasmic reticulum)
   Genes: ARE1

665. acyl-protein thioesterase
   YHR005C, myristoylated at G2, palmitoylated at C3 <-> YHR005C, myristoylated at G2  (cytoplasm)
   Genes: TML25

666. adenylate cyclase
   ATP <-> 3',5'-cyclic AMP + diphosphate  (cytoplasm)
   Genes: CYR1

667. 3',5'-cyclic-nucleotide phosphodiesterase
   3',5'-cyclic AMP + H2O <-> AMP + H+  (cytoplasm)
   Genes: PDE1 or PDE2

668. adenylate kinase
   AMP + ATP <-> 2 ADP  (cytoplasm)
   Genes: ADK1

669. adenylate kinase
   AMP + ATP <-> 2 ADP  (mitochondrion)
   Genes: ADK2

670. adenylate kinase (GTP)
   AMP + GTP <-> ADP + GDP  (mitochondrion)
   Genes: ADK2

671. ADP-ribose 2,3-cyclic phosphodiesterase
   2',3'-cyclic AMP + H+ + H2O <-> adenosine 2'-phosphate  (cytoplasm)
   Genes: CPD1

672. alcohol dehydrogenase, reverse rxn (acetaldehyde -> ethanol)
   acetaldehyde + H+ + NADH <-> ethanol + NAD  (mitochondrion)
   Genes: ADH3

673. aldehyde dehydrogenase (2-methylbutanol, NAD)
   2-methylbutanal + H+ + NADH <-> 2-methylbutanol + NAD  (mitochondrion)
   Genes: ADH3

674. aldehyde dehydrogenase (2-phenylethanol, NAD)
   H+ + NADH + phenylacetaldehyde <-> 2-phenylethanol + NAD  (mitochondrion)
   Genes: ADH3

675. aldehyde dehydrogenase (isoamyl alcohol, NAD)
   3-methylbutanal + H+ + NADH <-> isoamylol + NAD  (mitochondrion)
   Genes: ADH3

676. aldehyde dehydrogenase (isobutyl alcohol, NAD)
   H+ + isobutyraldehyde + NADH <-> isobutanol + NAD  (mitochondrion)
   Genes: ADH3

677. aldehyde dehydrogenase (tryptophol, NAD)
   H+ + indol-3-ylacetaldehyde + NADH <-> NAD + tryptophol  (mitochondrion)
   Genes: ADH3

678. allantoinase, reaction
   allantoin + H2O <-> allantoate + H+  (cytoplasm)
   Genes: DAL1

679. alpha 1,2-mannosyltransferase
   beta-D-mannosyldiacetylchitobiosyldiphosphodolichol + GDP-alpha-D-mannose <-> alpha-D-mannosyl-beta-D-mannosyldiacetylchitobiosyldiphosphodolichol + GDP + H+  (Golgi)
   Genes: KTR3 or KTR4 or KRE2 or YUR1 or KTR2 or KTR5 or KTR1 or KTR6

680. alpha,alpha-trehalase
   H2O + trehalose <-> 2 D-glucose  (vacuole)
   Genes: ATH1

681. glucan 1,4-alpha-glucosidase, vacuole
   glycogen + H2O <-> D-glucose  (vacuole)
   Genes: SGA1

682. alpha-1,2 glucosyltransferase
   D-glucose + glycan G10599 <-> glycan G00008  (endoplasmic reticulum)
   Genes: DIE2

683. alpha-1,3 mannosyltransferase
   dolichyl D-mannosyl phosphate + glycan G00006 <-> glycan G10595  (endoplasmic reticulum)
   Genes: ALG3

684. alpha-glucosidase
   H2O + maltose <-> 2 D-glucose  (cytoplasm)
   Genes: MAL32 or IMA1 or MAL12

685. alpha,alpha-trehalase
   H2O + trehalose <-> 2 D-glucose  (cytoplasm)
   Genes: NTH1 or NTH2

686. glucan 1,4-alpha-glucosidase
   glycogen + H2O <-> D-glucose  (cytoplasm)
   Genes: GDB1

687. hexokinase (D-glucose:ATP)
   ATP + D-glucose <-> ADP + D-glucose 6-phosphate + H+  (cytoplasm)
   Genes: GLK1 or HXK1 or HXK2

688. alpha,alpha-trehalose-phosphate synthase (UDP-forming)
   D-glucose 6-phosphate + UDP-D-glucose <-> alpha,alpha-trehalose 6-phosphate + H+ + UDP  (cytoplasm)
   Genes: TPS1 and TPS2 and (TSL1 or TPS3)

689. trehalose-phosphatase
   alpha,alpha-trehalose 6-phosphate + H2O <-> phosphate + trehalose  (cytoplasm)
   Genes: TPS1 and TPS2 and (TSL1 or TPS3)

690. myo-inositol-1-phosphate synthase
   D-glucose 6-phosphate <-> 1D-myo-inositol 1-phosphate  (cytoplasm)
   Genes: INO1

691. myo-inositol 1-phosphatase
   1D-myo-inositol 1-phosphate + H2O <-> myo-inositol + phosphate  (cytoplasm)
   Genes: INM2 or INM1

692. phosphoglucomutase
   D-glucose 1-phosphate <-> D-glucose 6-phosphate  (cytoplasm)
   Genes: PGM1 or PGM2 or PRM15

693. amidase
   4-guanidinobutanamide + H2O <-> 4-guanidinobutanoic acid + ammonium  (cytoplasm)
   Genes: HER2

694. Aminoacetone:oxygen oxidoreductase(deaminating)(flavin-containing)
   aminoacetone + H2O + oxygen <-> ammonium + hydrogen peroxide + methylglyoxal  (cytoplasm)
   Evidence: PMID 3086094

695. Aminobutyraldehyde dehydrogenase
   4-aminobutanal + H2O + NAD <-> gamma-aminobutyrate + 2 H+ + NADH  (mitochondrion)
   Genes: ALD5 or ALD4

696. arginyl-tRNA synthetase
   ATP + L-arginine + tRNA(Arg), mitchondrial <-> AMP + Arg-tRNA(Arg) + diphosphate  (mitochondrion)
   Genes: MSR1

697. asparaginyl-tRNA synthetase, miotchondrial
   ATP + L-asparagine + tRNA(Asn), mitchondrial <-> AMP + Asn-tRNA(Asn) + diphosphate  (mitochondrion)
   Genes: SLM5

698. Aspartyl-tRNA synthetase
   ATP + L-aspartate + tRNA(Asp), mitchondrial <-> AMP + Asp-tRNA(Asp) + diphosphate  (mitochondrion)
   Genes: MSD1

699. ATP adenylyltransferase
   ADP + ATP + H+ <-> P(1),P(4)-bis(5'-adenosyl) tetraphosphate + phosphate  (cytoplasm)
   Genes: APA2

700. Ap4A hydrolase
   H2O + P(1),P(4)-bis(5'-adenosyl) tetraphosphate <-> 2 ADP + 2 H+  (cytoplasm)
   Genes: HNT2

701. ATP adenylyltransferase
   ADP + GTP + H+ <-> P1-(5'-adenosyl),P4-(5'-guanosyl) tetraphosphate + phosphate  (cytoplasm)
   Genes: APA1

702. ATP adenylyltransferase
   GDP + GTP + H+ <-> P(1),P(4)-bis(5'-guanosyl) tetraphosphate + phosphate  (cytoplasm)
   Genes: APA1

703. C-s24 sterol reductase
   ergosta-5,7,22,24(28)-tetraen-3beta-ol + H+ + NADPH <-> ergosterol + NADP(+)  (endoplasmic reticulum)
   Genes: ERG4

704. acyl-CoA:sterol acyltransferase
   ergosterol + oleoyl-CoA <-> CoA + ergosteryl oleate  (endoplasmic reticulum)
   Genes: ARE1 or ARE2

705. acyl-CoA:sterol acyltransferase
   ergosterol + palmitoleoyl-CoA <-> CoA + ergosteryl palmitoleate  (endoplasmic reticulum)
   Genes: ARE1 or ARE2

706. 3-dehydrosphinganine reductase
   3-ketosphinganine + 2 H+ + NADPH <-> NADP(+) + sphinganine  (endoplasmic reticulum)
   Genes: TSC10

707. ceramide-1 hydroxylase (24C)
   ceramide-1 (C24) + H+ + NADPH + oxygen <-> ceramide-2 (C24) + H2O + NADP(+)  (endoplasmic reticulum)
   Genes: SUR2

708. ceramide-2 synthase (24C)
   phytosphingosine + tetracosanoyl-CoA <-> ceramide-2 (C24) + CoA + H+  (endoplasmic reticulum)
   Genes: (LAG1 and LIP1) or (LAC1 and LIP1)

709. ceramide-3 synthase (24C)
   ceramide-2 (C24) + H+ + NADPH + oxygen <-> ceramide-3 (C24) + H2O + NADP(+)  (endoplasmic reticulum)
   Genes: SCS7

710. ceramide-4 synthase (24C)
   ceramide-3 (C24) + H+ + NADPH + oxygen <-> ceramide-4 (C24) + H2O + NADP(+)  (endoplasmic reticulum)
   Genes: SCS7

711. IPS phospholipase C
   H2O + mannosylinositol phosphorylceramide D (C24) <-> ceramide-4 (C24) + mannose-1D-myo-inositol 1-phosphate  (endoplasmic reticulum)
   Genes: ISC1

712. IPS phospholipase C
   H2O + inositol phosphomannosylinositol phosphoceramide D (C24) <-> ceramide-4 (C24) + mannose-(1D-myo-inositol 1-phosphate)2  (endoplasmic reticulum)
   Genes: ISC1

713. IPS phospholipase C
   H2O + inositol-P-ceramide D (C24) <-> 1D-myo-inositol 1-phosphate + ceramide-4 (C24)  (endoplasmic reticulum)
   Genes: ISC1

714. IPS phospholipase C
   H2O + inositol-P-ceramide A (C24) <-> 1D-myo-inositol 1-phosphate + ceramide-1 (C24)  (endoplasmic reticulum)
   Genes: ISC1

715. IPS phospholipase C
   H2O + inositol-P-ceramide A (C26) <-> 1D-myo-inositol 1-phosphate + ceramide-1 (C26)  (endoplasmic reticulum)
   Genes: ISC1